Reaction catalysed:
- S-sulfanyl-L-cysteinyl-[protein] + uridine(34) in tRNA + AH2 + ATP = 2-thiouridine(34) in tRNA + L-cysteinyl-[protein] + A + AMP + diphosphate + H(+)
Rhea reactions: S-sulfanyl-L-cysteinyl-[protein] + uridine(34) in tRNA + AH2 + ATP = 2-thiouridine(34) in tRNA + L-cysteinyl-[protein] + A + AMP + diphosphate + H(+) (RHEA:47032)
Pathways recorded on its proteins:
- Cofactor biosynthesis; FAD biosynthesis; FAD from FMN (1)
- Cofactor biosynthesis; FMN biosynthesis; FMN from riboflavin (ATP route) (1)

- Maricaulis maris (strain MCS10) (Caulobacter maris): mnmA (Q0ARV1)
- Marinobacter nauticus (strain ATCC 700491 / DSM 11845 / VT8) (Marinobacter aquaeolei): mnmA (A1U1H5)
- Marinomonas sp. (strain MWYL1): mnmA (A6W0E1)
- Mesomycoplasma hyopneumoniae (strain 232) (Mycoplasma hyopneumoniae): mnmA (Q600M2)
- Mesomycoplasma hyopneumoniae (strain 7448) (Mycoplasma hyopneumoniae): mnmA (Q4A7U1)
- Mesomycoplasma hyopneumoniae (strain J / ATCC 25934 / NCTC 10110) (Mycoplasma hyopneumoniae): mnmA (Q4A9Q7)
- Mesoplasma florum (strain ATCC 33453 / NBRC 100688 / NCTC 11704 / L1) (Acholeplasma florum): mnmA (Q6F152)
- Mesorhizobium japonicum (strain LMG 29417 / CECT 9101 / MAFF 303099) (Mesorhizobium loti (strain MAFF 303099)): mnmA (Q98HL0)
- Metamycoplasma arthritidis (strain 158L3-1) (Mycoplasma arthritidis): mnmA (B3PM68)
- Methylibium petroleiphilum (strain ATCC BAA-1232 / LMG 22953 / PM1): mnmA (A2SLT0)
- Methylobacillus flagellatus (strain ATCC 51484 / DSM 6875 / VKM B-1610 / KT): mnmA (Q1GZF5)
- Methylobacterium nodulans (strain LMG 21967 / CNCM I-2342 / ORS 2060): mnmA (B8IU32)
- Methylobacterium radiotolerans (strain ATCC 27329 / DSM 1819 / JCM 2831 / NBRC 15690 / NCIMB 10815 / 0-1): mnmA (B1LV15)
- Methylobacterium sp. (strain 4-46): mnmA (B0UIW7)
- Methylococcus capsulatus (strain ATCC 33009 / NCIMB 11132 / Bath): mnmA (Q607H5)
- Methylorubrum extorquens (strain PA1) (Methylobacterium extorquens): mnmA (A9W8W7)
- Methylorubrum populi (strain ATCC BAA-705 / NCIMB 13946 / BJ001) (Methylobacterium populi): mnmA (B1ZGZ6)
- Micrococcus luteus (strain ATCC 4698 / DSM 20030 / JCM 1464 / CCM 169 / CCUG 5858 / IAM 1056 / NBRC 3333 / NCIMB 9278 / NCTC 2665 / VKM Ac-2230) (Micrococcus lysodeikticus): mnmA (C5CB51)
- Microcystis aeruginosa (strain NIES-843 / IAM M-2473): mnmA (B0JVR4)
- Moorella thermoacetica (strain ATCC 39073 / JCM 9320): mnmA (Q2RHY7)
- Mycobacterium avium (strain 104): mnmA (A0QJE5)
- Mycobacterium bovis (strain ATCC BAA-935 / AF2122/97): mnmA (P66977)
- Mycobacterium bovis (strain BCG / Pasteur 1173P2): mnmA (A1KN20)
- Mycobacterium bovis (strain BCG / Tokyo 172 / ATCC 35737 / TMC 1019): mnmA (C1AGE1)
- Mycobacterium leprae (strain Br4923): mnmA (B8ZS29)
- Mycobacterium leprae (strain TN): mnmA (O33099)
- Mycobacterium marinum (strain ATCC BAA-535 / M): mnmA (B2HIE6)
- Mycobacterium sp. (strain JLS): mnmA (A3PXL7)
- Mycobacterium sp. (strain KMS): mnmA (A1UE63)
- Mycobacterium sp. (strain MCS): mnmA (Q1BAU9)
- Mycobacterium tuberculosis (strain ATCC 25177 / H37Ra): mnmA (A5U737)
- Mycobacterium tuberculosis (strain ATCC 25618 / H37Rv): mnmA (P9WJS5)
- Mycobacterium tuberculosis (strain CDC 1551 / Oshkosh): mnmA (P9WJS4)
- Mycobacterium ulcerans (strain Agy99): mnmA (A0PPW5)
- Mycobacteroides abscessus (strain ATCC 19977 / DSM 44196 / CCUG 20993 / CIP 104536 / JCM 13569 / NCTC 13031 / TMC 1543 / L948) (Mycobacterium abscessus): mnmA (B1MDW3)
- Mycolicibacterium gilvum (strain PYR-GCK) (Mycobacterium gilvum (strain PYR-GCK)): mnmA (A4TDZ4)
- Mycolicibacterium paratuberculosis (strain ATCC BAA-968 / K-10) (Mycobacterium paratuberculosis): mnmA (Q73VF7)
- Mycolicibacterium smegmatis (strain ATCC 700084 / mc(2)155) (Mycobacterium smegmatis): mnmA (A0QUW3)
- Mycolicibacterium vanbaalenii (strain DSM 7251 / JCM 13017 / BCRC 16820 / KCTC 9966 / NRRL B-24157 / PYR-1) (Mycobacterium vanbaalenii): mnmA (A1T6X1)
- Mycoplasma capricolum subsp. capricolum (strain California kid / ATCC 27343 / NCTC 10154): mnmA (Q2SRW8)
- Mycoplasma mobile (strain ATCC 43663 / 163K / NCTC 11711) (Mesomycoplasma mobile): mnmA (Q6KHK4)
- Mycoplasma mycoides subsp. mycoides SC (strain CCUG 32753 / NCTC 10114 / PG1): mnmA (Q6MTG1)
- Mycoplasmoides gallisepticum (strain R(low / passage 15 / clone 2)) (Mycoplasma gallisepticum): ribF/mnmA (Q7NBZ0)
- Mycoplasmoides genitalium (strain ATCC 33530 / DSM 19775 / NCTC 10195 / G37) (Mycoplasma genitalium): mnmA (P47537)
- Mycoplasmoides pneumoniae (strain ATCC 29342 / M129 / Subtype 1) (Mycoplasma pneumoniae): mnmA (P75365)
- Mycoplasmopsis agalactiae (strain NCTC 10123 / CIP 59.7 / PG2) (Mycoplasma agalactiae): mnmA (A5IYK6)
- Mycoplasmopsis pulmonis (strain UAB CTIP) (Mycoplasma pulmonis): mnmA (Q98Q11)
- Mycoplasmopsis synoviae (strain 53) (Mycoplasma synoviae): mnmA (Q4A634)
- Myxococcus xanthus (strain DK1622): mnmA (Q1D6N0)
- Natranaerobius thermophilus (strain ATCC BAA-1301 / DSM 18059 / JW/NM-WN-LF): mnmA (B2A5K1)
- Neisseria gonorrhoeae (strain ATCC 700825 / FA 1090): mnmA (Q5F7G4)
- Neisseria meningitidis serogroup A / serotype 4A (strain DSM 15465 / Z2491): mnmA (Q9JTJ9)
- Neisseria meningitidis serogroup B (strain ATCC BAA-335 / MC58): mnmA (Q9JYJ6)
- Neisseria meningitidis serogroup C (strain 053442): mnmA (A9M0Y5)
- Neisseria meningitidis serogroup C / serotype 2a (strain ATCC 700532 / DSM 15464 / FAM18): mnmA (A1KUY0)
- Nitratidesulfovibrio vulgaris (strain ATCC 29579 / DSM 644 / CCUG 34227 / NCIMB 8303 / VKM B-1760 / Hildenborough) (Desulfovibrio vulgaris): mnmA (Q72DX2)
- Nitratidesulfovibrio vulgaris (strain DP4) (Desulfovibrio vulgaris): mnmA (A1VFH0)
- Nitratidesulfovibrio vulgaris (strain DSM 19637 / Miyazaki F) (Desulfovibrio vulgaris): mnmA (B8DRE0)
- Nitratiruptor sp. (strain SB155-2): mnmA (A6Q239)
- Nitrobacter hamburgensis (strain DSM 10229 / NCIMB 13809 / X14): mnmA (Q1QQB5)
- Nitrobacter winogradskyi (strain ATCC 25391 / DSM 10237 / CIP 104748 / NCIMB 11846 / Nb-255): mnmA (Q3SV21)
- Nitrosococcus oceani (strain ATCC 19707 / BCRC 17464 / JCM 30415 / NCIMB 11848 / C-107): mnmA (Q3J9J6)
- Nitrosomonas europaea (strain ATCC 19718 / CIP 103999 / KCTC 2705 / NBRC 14298): mnmA (Q82VV0)
- Nitrosomonas eutropha (strain DSM 101675 / C91 / Nm57): mnmA (Q0ADM9)
- Nitrosospira multiformis (strain ATCC 25196 / NCIMB 11849 / C 71): mnmA (Q2Y6T6)
- Nocardia farcinica (strain IFM 10152): mnmA (Q5YRS5)
- Nocardioides sp. (strain ATCC BAA-499 / JS614): mnmA (A1SMB0)
- Nostoc punctiforme (strain ATCC 29133 / PCC 73102): mnmA (B2J5L9)
- Nostoc sp. (strain PCC 7120 / SAG 25.82 / UTEX 2576): mnmA (Q8YX56)
- Novosphingobium aromaticivorans (strain ATCC 700278 / DSM 12444 / CCUG 56034 / CIP 105152 / NBRC 16084 / F199): mnmA (Q2G2Z1)
- Oceanobacillus iheyensis (strain DSM 14371 / CIP 107618 / JCM 11309 / KCTC 3954 / HTE831): mnmA (Q8CXC7)
- Oleidesulfovibrio alaskensis (strain ATCC BAA-1058 / DSM 17464 / G20) (Desulfovibrio alaskensis): mnmA (Q313S6)
- Onion yellows phytoplasma (strain OY-M): mnmA (Q6YR90)
- Opitutus terrae (strain DSM 11246 / JCM 15787 / PB90-1): mnmA (B1ZZ32)
- Orientia tsutsugamushi (strain Boryong) (Rickettsia tsutsugamushi): mnmA (A5CFJ6)
- Paenarthrobacter aurescens (strain TC1): mnmA (A1R863)
- Parabacteroides distasonis (strain ATCC 8503 / DSM 20701 / CIP 104284 / JCM 5825 / NCTC 11152): mnmA (A6LIF1)
- Paraburkholderia phymatum (strain DSM 17167 / CIP 108236 / LMG 21445 / STM815) (Burkholderia phymatum): mnmA (B2JGI9)
- Paraburkholderia phytofirmans (strain DSM 17436 / LMG 22146 / PsJN) (Burkholderia phytofirmans): mnmA (B2SX74)
- Paraburkholderia xenovorans (strain LB400): mnmA (Q145K0)
- Paracidovorax citrulli (strain AAC00-1) (Acidovorax citrulli): mnmA (A1TWB8)
- Paracoccus denitrificans (strain Pd 1222): mnmA (A1B9H0)
- Parafrankia sp. (strain EAN1pec): mnmA (A8L536)
- Paramagnetospirillum magneticum (strain ATCC 700264 / AMB-1) (Magnetospirillum magneticum): mnmA (Q2W2V2)
- Parasynechococcus marenigrum (strain WH8102): mnmA (Q7TTU4)
- Parvibaculum lavamentivorans (strain DS-1 / DSM 13023 / NCIMB 13966): mnmA (A7HV69)
- Pasteurella multocida (strain Pm70): mnmA (Q9CLA3)
- Pectobacterium atrosepticum (strain SCRI 1043 / ATCC BAA-672) (Erwinia carotovora subsp. atroseptica): mnmA (Q6D4E9)
- Pectobacterium carotovorum subsp. carotovorum (strain PC1): mnmA (C6DFW7)
- Pediococcus pentosaceus (strain ATCC 25745 / CCUG 21536 / LMG 10740 / 183-1w): mnmA (Q03EZ6)
- Pelagibacter ubique (strain HTCC1062): mnmA (Q4FME4)
- Pelobacter propionicus (strain DSM 2379 / NBRC 103807 / OttBd1): mnmA (A1AQ29)
- Pelotomaculum thermopropionicum (strain DSM 13744 / JCM 10971 / SI): mnmA (A5D3F0)
- Persephonella marina (strain DSM 14350 / EX-H1): mnmA (C0QRH5)
- Petrotoga mobilis (strain DSM 10674 / SJ95): mnmA (A9BIS3)
- Phocaeicola vulgatus (strain ATCC 8482 / DSM 1447 / JCM 5826 / CCUG 4940 / NBRC 14291 / NCTC 11154) (Bacteroides vulgatus): mnmA1 (A6KXF7), mnmA2 (A6KZ28), mnmA3 (A6KZV1)
- Photobacterium profundum (strain SS9): mnmA (Q6LT18)
- Photorhabdus laumondii subsp. laumondii (strain DSM 15139 / CIP 105565 / TT01) (Photorhabdus luminescens subsp. laumondii): mnmA (Q7MB22)
- Phytoplasma australiense: mnmA (B1VAX7)
- Picosynechococcus sp. (strain ATCC 27264 / PCC 7002 / PR-6) (Agmenellum quadruplicatum): mnmA (B1XM11)
- Plasmodium falciparum (isolate 3D7): MNMA (Q8IJK4)
- Polaromonas naphthalenivorans (strain CJ2): mnmA (A1VTY5)
- Polaromonas sp. (strain JS666 / ATCC BAA-500): mnmA (Q122U9)
- Polynucleobacter asymbioticus (strain DSM 18221 / CIP 109841 / QLW-P1DMWA-1) (Polynucleobacter necessarius subsp. asymbioticus): mnmA (A4SZU5)
- Porphyromonas gingivalis (strain ATCC 33277 / DSM 20709 / CIP 103683 / JCM 12257 / NCTC 11834 / 2561): mnmA (B2RHP0)
- Porphyromonas gingivalis (strain ATCC BAA-308 / W83): mnmA (Q7MAW9)
- Prochlorococcus marinus (strain AS9601): mnmA (A2BSL2)
- Prochlorococcus marinus (strain MIT 9211): mnmA (A9BBQ7)
- Prochlorococcus marinus (strain MIT 9215): mnmA (A8G6A1)
- Prochlorococcus marinus (strain MIT 9301): mnmA (A3PEC4)
- Prochlorococcus marinus (strain MIT 9303): mnmA (A2CB44)
- Prochlorococcus marinus (strain MIT 9312): mnmA (Q319J8)
- Prochlorococcus marinus (strain MIT 9313): mnmA (Q7TTR0)
- Prochlorococcus marinus (strain MIT 9515): mnmA (A2BXZ8)
- Prochlorococcus marinus (strain NATL1A): mnmA (A2C457)
- Prochlorococcus marinus (strain NATL2A): mnmA (Q46JH9)
- Prochlorococcus marinus (strain SARG / CCMP1375 / SS120): mnmA (Q7VAT9)
- Prochlorococcus marinus subsp. pastoris (strain CCMP1986 / NIES-2087 / MED4): mnmA (Q7TTQ1)
- Proteus mirabilis (strain HI4320): mnmA (B4EVG2)
- Protochlamydia amoebophila (strain UWE25): mnmA (Q6MA75)
- Pseudoalteromonas atlantica (strain T6c / ATCC BAA-1087): mnmA (Q15T93)
- Pseudoalteromonas translucida (strain TAC 125): mnmA (Q3IH16)
- Pseudomonas aeruginosa (strain ATCC 15692 / DSM 22644 / CIP 104116 / JCM 14847 / LMG 12228 / 1C / PRS 101 / PAO1): mnmA (Q9I0L2)
- Pseudomonas aeruginosa (strain LESB58): mnmA (B7UV15)
- Pseudomonas aeruginosa (strain UCBPP-PA14): mnmA (Q02NB8)
- Pseudomonas entomophila (strain DSM 28517 / CCUG 61470 / CECT 7985 / L48): mnmA (Q1IBE4)
- Pseudomonas fluorescens (strain ATCC BAA-477 / NRRL B-23932 / Pf-5): mnmA (Q4K9U2)
- Pseudomonas fluorescens (strain Pf0-1): mnmA (Q3KA70)
- Pseudomonas fluorescens (strain SBW25): mnmA (C3JY68)
- Pseudomonas paraeruginosa (strain DSM 24068 / PA7) (Pseudomonas aeruginosa (strain PA7)): mnmA (A6V4G0)
- Pseudomonas putida (strain ATCC 47054 / DSM 6125 / CFBP 8728 / NCIMB 11950 / KT2440): mnmA (Q88FR9)
- Pseudomonas putida (strain ATCC 700007 / DSM 6899 / JCM 31910 / BCRC 17059 / LMG 24140 / F1): mnmA (A5W1G2)
- Pseudomonas putida (strain GB-1): mnmA (B0KMQ6)
- Pseudomonas putida (strain W619): mnmA (B1JBJ1)
- Pseudomonas savastanoi pv. phaseolicola (strain 1448A / Race 6) (Pseudomonas syringae pv. phaseolicola (strain 1448A / Race 6)): mnmA (Q48H61)
- Pseudomonas syringae pv. syringae (strain B728a): mnmA (Q4ZRK0)
- Pseudomonas syringae pv. tomato (strain ATCC BAA-871 / DC3000): mnmA (Q87ZR6)
- Pseudothermotoga lettingae (strain ATCC BAA-301 / DSM 14385 / NBRC 107922 / TMO) (Thermotoga lettingae): mnmA (A8F5H8)
- Psychrobacter arcticus (strain DSM 17307 / VKM B-2377 / 273-4): mnmA (Q4FSB4)
- Psychrobacter cryohalolentis (strain ATCC BAA-1226 / DSM 17306 / VKM B-2378 / K5): mnmA (Q1QBM4)
- Psychrobacter sp. (strain PRwf-1): mnmA (A5WE20)
- Psychromonas ingrahamii (strain DSM 17664 / CCUG 51855 / 37): mnmA (A1STI9)
- Ralstonia nicotianae (strain ATCC BAA-1114 / GMI1000) (Ralstonia solanacearum): mnmA (Q8XVV4)
- Ralstonia pickettii (strain 12J): mnmA (B2UC85)
- Renibacterium salmoninarum (strain ATCC 33209 / DSM 20767 / JCM 11484 / NBRC 15589 / NCIMB 2235): mnmA (A9WMS3)
- Rhizobium etli (strain ATCC 51251 / DSM 11541 / JCM 21823 / NBRC 15573 / CFN 42): mnmA (Q2K4M8)
- Rhizobium etli (strain CIAT 652): mnmA (B3PYW4)
- Rhizobium johnstonii (strain DSM 114642 / LMG 32736 / 3841) (Rhizobium leguminosarum bv. viciae): mnmA (Q1MC84)
- Rhizobium leguminosarum bv. trifolii (strain WSM2304): mnmA (B5ZNK8)
- Rhizobium meliloti (strain 1021) (Ensifer meliloti) (Sinorhizobium meliloti): mnmA (Q92MB5)
- Rhizobium rhizogenes (strain K84 / ATCC BAA-868) (Agrobacterium radiobacter): mnmA (B9J9F7)
- Rhizorhabdus wittichii (strain DSM 6014 / CCUG 31198 / JCM 15750 / NBRC 105917 / EY 4224 / RW1) (Sphingomonas wittichii): mnmA (A5VFM2)
- Rhodococcus erythropolis (strain PR4 / NBRC 100887): mnmA (C0ZXK1)
- Rhodococcus jostii (strain RHA1): mnmA (Q0S2J4)
- Rhodococcus opacus (strain B4): mnmA (C1B1S2)
- Rhodopirellula baltica (strain DSM 10527 / NCIMB 13988 / SH1): mnmA (Q7TTZ4)
- Rhodopseudomonas palustris (strain ATCC BAA-98 / CGA009): mnmA (Q6NA79)
- Rhodopseudomonas palustris (strain BisA53): mnmA (Q07SU0)
- Rhodopseudomonas palustris (strain BisB18): mnmA (Q21AM9)
- Rhodopseudomonas palustris (strain BisB5): mnmA (Q131Q8)
- Rhodopseudomonas palustris (strain HaA2): mnmA (Q2ISK2)
- Rhodospirillum centenum (strain ATCC 51521 / SW): mnmA (B6ISD0)
- Rhodospirillum rubrum (strain ATCC 11170 / ATH 1.1.1 / DSM 467 / LMG 4362 / NCIMB 8255 / S1): mnmA (Q2RSS1)
- Rickettsia africae (strain ESF-5): mnmA (C3PN11)
- Rickettsia akari (strain Hartford): mnmA (A8GMY3)
- Rickettsia bellii (strain OSU 85-389): mnmA (A8GVU7)
- Rickettsia bellii (strain RML369-C): mnmA (Q1RJ52)
- Rickettsia canadensis (strain McKiel): mnmA (A8EZE8)
- Rickettsia conorii (strain ATCC VR-613 / Malish 7): mnmA (Q92IL0)
- Rickettsia felis (strain ATCC VR-1525 / URRWXCal2) (Rickettsia azadi): mnmA (Q4UM73)
- Rickettsia massiliae (strain Mtu5): mnmA (A8F172)
- Rickettsia peacockii (strain Rustic): mnmA (C4K1W0)
- Rickettsia prowazekii (strain Madrid E): mnmA (Q9ZDM1)
- Rickettsia rickettsii (strain Iowa): mnmA (B0BWZ7)
- Rickettsia rickettsii (strain Sheila Smith): mnmA (A8GRJ5)
- Rickettsia typhi (strain ATCC VR-144 / Wilmington): mnmA (Q68X66)
- Rippkaea orientalis (strain PCC 8801 / RF-1) (Cyanothece sp. (strain PCC 8801)): mnmA (B7K1G5)
- Roseiflexus castenholzii (strain DSM 13941 / HLO8): mnmA (A7NK07)
- Roseiflexus sp. (strain RS-1): mnmA (A5UV64)
- Roseobacter denitrificans (strain ATCC 33942 / OCh 114) (Erythrobacter sp. (strain OCh 114)) (Roseobacter denitrificans): mnmA (Q166E3)
- Rubrobacter xylanophilus (strain DSM 9941 / JCM 11954 / NBRC 16129 / PRD-1): nifU/mnmA (Q1AWB1)
- Ruegeria pomeroyi (strain ATCC 700808 / DSM 15171 / DSS-3) (Silicibacter pomeroyi): mnmA (Q5LST9)
- Ruegeria sp. (strain TM1040) (Silicibacter sp.): mnmA (Q1GGT2)
- Ruthia magnifica subsp. Calyptogena magnifica: mnmA (A1AX17)
- Saccharomyces cerevisiae (strain ATCC 204508 / S288c) (Baker's yeast): SLM3 (Q12093)
- Saccharophagus degradans (strain 2-40 / ATCC 43961 / DSM 17024): mnmA (Q21K42)
- Saccharopolyspora erythraea (strain ATCC 11635 / DSM 40517 / JCM 4748 / NBRC 13426 / NCIMB 8594 / NRRL 2338): mnmA (A4FMT5)
- Salinibacter ruber (strain DSM 13855 / M31): mnmA (Q2RZN9)
- Salinispora arenicola (strain CNS-205): mnmA (A8M5E1)
- Salinispora tropica (strain ATCC BAA-916 / DSM 44818 / JCM 13857 / NBRC 105044 / CNB-440): mnmA (A4X484)
- Salmonella arizonae (strain ATCC BAA-731 / CDC346-86 / RSK2980): mnmA (A9MG80)
- Salmonella choleraesuis (strain SC-B67): mnmA (Q57QC0)
- Salmonella paratyphi A (strain ATCC 9150 / SARB42): mnmA (Q5PMJ4)
- Salmonella paratyphi B (strain ATCC BAA-1250 / SPB7): mnmA (A9N4K8)
- Salmonella typhi: mnmA (Q8Z7G9)
- Salmonella typhimurium (strain LT2 / SGSC1412 / ATCC 700720): mnmA (Q8ZPZ4)
- Schizosaccharomyces pombe (strain 972 / ATCC 24843) (Fission yeast): SPAC23H4.04 (O13947)
- Serratia proteamaculans (strain 568): mnmA (A8GDD5)
- Shewanella amazonensis (strain ATCC BAA-1098 / SB2B): mnmA (A1S7B1)
- Shewanella baltica (strain OS155 / ATCC BAA-1091): mnmA (A3D5F8)
- Shewanella baltica (strain OS185): mnmA (A6WP69)
- Shewanella baltica (strain OS195): mnmA (A9L4G9)
- Shewanella baltica (strain OS223): mnmA (B8E945)
- Shewanella denitrificans (strain OS217 / ATCC BAA-1090 / DSM 15013): mnmA (Q12N64)
- Shewanella frigidimarina (strain NCIMB 400): mnmA (Q081F9)
- Shewanella halifaxensis (strain HAW-EB4): mnmA (B0TQ02)
- Shewanella loihica (strain ATCC BAA-1088 / PV-4): mnmA (A3QD79)
- Shewanella oneidensis (strain ATCC 700550 / JCM 31522 / CIP 106686 / LMG 19005 / NCIMB 14063 / MR-1): mnmA (Q8CX40)
- Shewanella pealeana (strain ATCC 700345 / ANG-SQ1): mnmA (A8H5M1)
- Shewanella piezotolerans (strain WP3 / JCM 13877): mnmA (B8CLH4)
- Shewanella putrefaciens (strain CN-32 / ATCC BAA-453): mnmA (A4Y7M1)
- Shewanella sediminis (strain HAW-EB3): mnmA (A8FUG9)
- Shewanella sp. (strain ANA-3): mnmA (A0KW11)
- Shewanella sp. (strain MR-4): mnmA (Q0HJT7)
- Shewanella sp. (strain MR-7): mnmA (Q0HW33)
- Shewanella sp. (strain W3-18-1): mnmA (A1RIW8)
- Shewanella woodyi (strain ATCC 51908 / MS32): mnmA (B1KID0)
- Shigella boydii serotype 18 (strain CDC 3083-94 / BS512): mnmA (B2TZ86)
- Shigella boydii serotype 4 (strain Sb227): mnmA (Q31ZK9)
- Shigella dysenteriae serotype 1 (strain Sd197): mnmA (Q32EZ1)
- Shigella flexneri: mnmA (Q83LF7)
- Shigella flexneri serotype 5b (strain 8401): mnmA (Q0T5N9)
- Shigella sonnei (strain Ss046): mnmA (Q3Z2Y6)
- Shouchella clausii (strain KSM-K16) (Alkalihalobacillus clausii): mnmA (Q5WHN4)
- Sinorhizobium fredii (strain NBRC 101917 / NGR234): mnmA (C3MI00)
- Sinorhizobium medicae (strain WSM419) (Ensifer medicae): mnmA (A6UCQ0)
- Sodalis glossinidius (strain morsitans): mnmA (Q2NU15)
- Solibacter usitatus (strain Ellin6076): mnmA (Q02BG1)
- Sorangium cellulosum (strain So ce56) (Polyangium cellulosum (strain So ce56)): mnmA (A9EXM5)
- Sphingopyxis alaskensis (strain DSM 13593 / LMG 18877 / RB2256) (Sphingomonas alaskensis): mnmA (Q1GRI1)
- Staphylococcus aureus (strain COL): mnmA (Q5HFE1)
- Staphylococcus aureus (strain JH1): mnmA (A6U290)
- Staphylococcus aureus (strain JH9): mnmA (A5ITE6)
- Staphylococcus aureus (strain MRSA252): mnmA (Q6GG82)
- Staphylococcus aureus (strain MSSA476): mnmA (Q6G8U8)
- Staphylococcus aureus (strain MW2): mnmA (Q8NW84)
- Staphylococcus aureus (strain Mu3 / ATCC 700698): mnmA (A7X333)
- Staphylococcus aureus (strain Mu50 / ATCC 700699): mnmA (Q931Q6)
- Staphylococcus aureus (strain N315): mnmA (Q99TM8)
- Staphylococcus aureus (strain NCTC 8325 / PS 47): mnmA (Q2FXV6)
- Staphylococcus aureus (strain Newman): mnmA (A6QHG3)
- Staphylococcus aureus (strain USA300 / TCH1516): mnmA (A8Z4F9)
- Staphylococcus aureus (strain USA300): mnmA (Q2FGA5)
- Staphylococcus aureus (strain bovine RF122 / ET3-1): mnmA (Q2YT57)
- Staphylococcus carnosus (strain TM300): mnmA (B9DNH6)
- Staphylococcus epidermidis (strain ATCC 12228 / FDA PCI 1200): mnmA (Q8CSA5)
- Staphylococcus epidermidis (strain ATCC 35984 / DSM 28319 / BCRC 17069 / CCUG 31568 / BM 3577 / RP62A): mnmA (Q5HNS9)
- Staphylococcus haemolyticus (strain JCSC1435): mnmA (Q4L6W8)
- Staphylococcus saprophyticus subsp. saprophyticus (strain ATCC 15305 / DSM 20229 / NCIMB 8711 / NCTC 7292 / S-41): mnmA (Q49Y59)
- Stenotrophomonas maltophilia (strain K279a): mnmA (B2FQX2)
- Stenotrophomonas maltophilia (strain R551-3): mnmA (B4SIN4)
- Streptococcus agalactiae serotype III (strain NEM316): mnmA (P66978)
- Streptococcus agalactiae serotype Ia (strain ATCC 27591 / A909 / CDC SS700): mnmA (Q3JYG1)
- Streptococcus agalactiae serotype V (strain ATCC BAA-611 / 2603 V/R): mnmA (P66979)
- Streptococcus equi subsp. equi (strain 4047): mnmA (C0MB53)
- Streptococcus equi subsp. zooepidemicus (strain H70): mnmA (C0MGQ2)
- Streptococcus equi subsp. zooepidemicus (strain MGCS10565): mnmA (B4U0P1)
- Streptococcus gordonii (strain Challis / ATCC 35105 / BCRC 15272 / CH1 / DL1 / V288): mnmA (A8AU84)
- Streptococcus mutans serotype c (strain ATCC 700610 / UA159): mnmA (Q8DRS4)
- Streptococcus pneumoniae (strain 70585): mnmA (C1CAE7)
- Streptococcus pneumoniae (strain ATCC 700669 / Spain 23F-1): mnmA (B8ZK04)
- Streptococcus pneumoniae (strain ATCC BAA-255 / R6): mnmA (Q8CWW0)
- Streptococcus pneumoniae (strain CGSP14): mnmA (B2IRK2)
- Streptococcus pneumoniae (strain Hungary19A-6): mnmA (B1I833)
- Streptococcus pneumoniae (strain JJA): mnmA (C1CBU0)
- Streptococcus pneumoniae (strain P1031): mnmA (C1CI29)
- Streptococcus pneumoniae (strain Taiwan19F-14): mnmA (C1CP03)
- Streptococcus pneumoniae serotype 19F (strain G54): mnmA (B5E605)
- Streptococcus pneumoniae serotype 2 (strain D39 / NCTC 7466): mnmA (Q04MV1)
- Streptococcus pneumoniae serotype 4 (strain ATCC BAA-334 / TIGR4): mnmA (Q97T38)
- Streptococcus pyogenes serotype M1: mnmA (P58075)
- Streptococcus pyogenes serotype M12 (strain MGAS2096): mnmA (Q1J988)
- Streptococcus pyogenes serotype M12 (strain MGAS9429): mnmA (Q1JJD5)
- Streptococcus pyogenes serotype M18 (strain MGAS8232): mnmA (Q8NZ00)
- Streptococcus pyogenes serotype M2 (strain MGAS10270): mnmA (Q1JED4)
- Streptococcus pyogenes serotype M28 (strain MGAS6180): mnmA (Q48QM8)
- Streptococcus pyogenes serotype M3 (strain ATCC BAA-595 / MGAS315): mnmA (P0DC34)
- Streptococcus pyogenes serotype M3 (strain SSI-1): mnmA (P0DC35)
- Streptococcus pyogenes serotype M4 (strain MGAS10750): mnmA (Q1J455)
- Streptococcus pyogenes serotype M49 (strain NZ131): mnmA (B5XJA6)
- Streptococcus pyogenes serotype M5 (strain Manfredo): mnmA (A2RH05)
- Streptococcus pyogenes serotype M6 (strain ATCC BAA-946 / MGAS10394): mnmA (Q5X9C1)
- Streptococcus sanguinis (strain SK36): mnmA (A3CRB2)
- Streptococcus suis (strain 05ZYH33): mnmA (A4VYE7)
- Streptococcus suis (strain 98HAH33): mnmA (A4W4N7)
- Streptococcus thermophilus (strain ATCC BAA-250 / LMG 18311): mnmA (Q5M249)
- Streptococcus thermophilus (strain ATCC BAA-491 / LMD-9): mnmA (Q03I88)
- Streptococcus thermophilus (strain CNRZ 1066): mnmA (Q5LXJ9)
- Streptococcus uberis (strain ATCC BAA-854 / 0140J): mnmA (B9DWD3)
- Streptomyces avermitilis (strain ATCC 31267 / DSM 46492 / JCM 5070 / NBRC 14893 / NCIMB 12804 / NRRL 8165 / MA-4680): mnmA (Q82JK2)
- Streptomyces coelicolor (strain ATCC BAA-471 / A3(2) / M145): mnmA (O86583)
- Streptomyces griseus subsp. griseus (strain JCM 4626 / CBS 651.72 / NBRC 13350 / KCC S-0626 / ISP 5235): mnmA (B1VZW7)
- Stutzerimonas stutzeri (strain A1501) (Pseudomonas stutzeri): mnmA (A4VLW2)
- Sulfurimonas denitrificans (strain ATCC 33889 / DSM 1251) (Thiomicrospira denitrificans (strain ATCC 33889 / DSM 1251)): mnmA (Q30SP2)
- Sulfurovum sp. (strain NBC37-1): mnmA (A6Q941)
- Symbiobacterium thermophilum (strain DSM 24528 / JCM 14929 / IAM 14863 / T): mnmA (Q67LS2)
- Synechococcus elongatus (strain ATCC 33912 / PCC 7942 / FACHB-805) (Anacystis nidulans R2): mnmA (Q31N30)
- Synechococcus sp. (strain ATCC 27144 / PCC 6301 / SAUG 1402/1) (Anacystis nidulans): mnmA (Q5MZ36)
- Synechococcus sp. (strain CC9311): mnmA (Q0IC49)
- Synechococcus sp. (strain CC9605): mnmA (Q3AL87)
- Synechococcus sp. (strain CC9902): mnmA (Q3AV73)
- Synechococcus sp. (strain JA-2-3B'a(2-13)) (Cyanobacteria bacterium Yellowstone B-Prime): mnmA (Q2JM78)
- Synechococcus sp. (strain JA-3-3Ab) (Cyanobacteria bacterium Yellowstone A-Prime): mnmA (Q2JY34)
- Synechococcus sp. (strain RCC307): mnmA (A5GUP6)
- Synechococcus sp. (strain WH7803): mnmA (A5GMJ9)
- Synechocystis sp. (strain ATCC 27184 / PCC 6803 / Kazusa): mnmA (P73755)
- Syntrophobacter fumaroxidans (strain DSM 10017 / MPOB): mnmA (A0LEL7)
- Syntrophomonas wolfei subsp. wolfei (strain DSM 2245B / Goettingen): mnmA (Q0AZQ5)
- Syntrophotalea carbinolica (strain DSM 2380 / NBRC 103641 / GraBd1) (Pelobacter carbinolicus): mnmA (Q3A3F8)
- Syntrophus aciditrophicus (strain SB): mnmA1 (Q2LWA6), mnmA2 (Q2LVR6)
- Thermoanaerobacter pseudethanolicus (strain ATCC 33223 / 39E) (Clostridium thermohydrosulfuricum): mnmA1 (B0KC14), mnmA2 (B0K991)
- Thermoanaerobacter sp. (strain X514): mnmA1 (B0K584), mnmA2 (B0K0P8)
- Thermobifida fusca (strain YX): mnmA (Q47SD2)
- Thermosipho melanesiensis (strain DSM 12029 / CIP 104789 / BI429): mnmA (A6LNA3)
- Thermosynechococcus vestitus (strain NIES-2133 / IAM M-273 / BP-1): mnmA (Q8CWM0)
- Thermotoga maritima (strain ATCC 43589 / DSM 3109 / JCM 10099 / NBRC 100826 / MSB8): mnmA (Q9WYZ0)
- Thermotoga neapolitana (strain ATCC 49049 / DSM 4359 / NBRC 107923 / NS-E): mnmA (B9KBD1)
- Thermotoga petrophila (strain ATCC BAA-488 / DSM 13995 / JCM 10881 / RKU-1): mnmA (A5IJQ4)
- Thermotoga sp. (strain RQ2): mnmA (B1L8X5)
- Thermus thermophilus (strain ATCC 27634 / DSM 579 / HB8): mnmA (Q5SLN5)
- Thermus thermophilus (strain ATCC BAA-163 / DSM 7039 / HB27): mnmA (Q72GX1)
- Thiobacillus denitrificans (strain ATCC 25259 / T1): mnmA (Q3SKH7)
- Tolumonas auensis (strain DSM 9187 / NBRC 110442 / TA 4): mnmA (C4L952)
- Treponema denticola (strain ATCC 35405 / DSM 14222 / CIP 103919 / JCM 8153 / KCTC 15104): mnmA (Q73PV6)
- Trichlorobacter lovleyi (strain ATCC BAA-1151 / DSM 17278 / SZ) (Geobacter lovleyi): mnmA (B3E966)
- Trichodesmium erythraeum (strain IMS101): mnmA (Q118B7)
- Trichormus variabilis (strain ATCC 29413 / PCC 7937) (Anabaena variabilis): mnmA (Q3M5R7)
- Tropheryma whipplei (strain TW08/27) (Whipple's bacillus): mnmA (Q83HX5)
- Tropheryma whipplei (strain Twist) (Whipple's bacillus): mnmA (Q820Y1)
- Ureaplasma parvum serovar 3 (strain ATCC 27815 / 27 / NCTC 11736): mnmA (B1AJ41)
- Ureaplasma parvum serovar 3 (strain ATCC 700970): mnmA (Q9PQ88)
- Ureaplasma urealyticum serovar 10 (strain ATCC 33699 / Western): mnmA (B5ZBP8)
- Verminephrobacter eiseniae (strain EF01-2): mnmA (A1WEN1)
- Vesicomyosocius okutanii subsp. Calyptogena okutanii (strain HA): mnmA (A5CW80)
- Vibrio campbellii (strain ATCC BAA-1116): mnmA (A7MSW1)
- Vibrio cholerae serotype O1 (strain ATCC 39315 / El Tor Inaba N16961): mnmA (Q9KSX8)
- Vibrio cholerae serotype O1 (strain ATCC 39541 / Classical Ogawa 395 / O395): mnmA (A5F2F2)
- Vibrio parahaemolyticus serotype O3:K6 (strain RIMD 2210633): mnmA (Q87QL9)
- Vibrio vulnificus (strain CMCP6): mnmA (Q8CWJ6)
- Vibrio vulnificus (strain YJ016): mnmA (Q7MLT4)
- Wigglesworthia glossinidia brevipalpis: mnmA (Q8D397)
- Wolbachia pipientis subsp. Culex pipiens (strain wPip): mnmA (B3CLZ0)
- Wolbachia pipientis wMel: mnmA (Q73FR5)
- Wolbachia sp. subsp. Brugia malayi (strain TRS): mnmA (Q5GTC8)
- Wolbachia sp. subsp. Drosophila simulans (strain wRi): mnmA (C0R4S5)
- Wolinella succinogenes (strain ATCC 29543 / DSM 1740 / CCUG 13145 / JCM 31913 / LMG 7466 / NCTC 11488 / FDC 602W) (Vibrio succinogenes): mnmA (Q7M8I9)
- Xanthobacter versatilis: mnmA (A7ICB9)
- Xanthomonas campestris pv. campestris (strain 8004): mnmA (Q4UUJ7)
- Xanthomonas campestris pv. campestris (strain ATCC 33913 / DSM 3586 / NCPPB 528 / LMG 568 / P 25): mnmA (Q8P9A1)
- Xanthomonas campestris pv. campestris (strain B100): mnmA (B0RT32)
- Xanthomonas citri pv. citri (strain 306): mnmA (Q8PL08)
- Xanthomonas euvesicatoria pv. vesicatoria (strain 85-10) (Xanthomonas campestris pv. vesicatoria): mnmA (Q3BTY6)
- Xanthomonas oryzae pv. oryzae (strain KACC10331 / KXO85): mnmA (Q5GZR1)
- Xanthomonas oryzae pv. oryzae (strain MAFF 311018): mnmA (Q2P2Q7)
- Xanthomonas oryzae pv. oryzae (strain PXO99A): mnmA1 (B2SMD7)
- Xylella fastidiosa (strain 9a5c): mnmA (Q9PDD9)
- Xylella fastidiosa (strain M12): mnmA (B0U6Q7)
- Xylella fastidiosa (strain M23): mnmA (B2I9X8)
- Xylella fastidiosa (strain Temecula1 / ATCC 700964): mnmA (Q87DM0)
- Yersinia enterocolitica serotype O:8 / biotype 1B (strain NCTC 13174 / 8081): mnmA (A1JLK6)
- Yersinia pestis: mnmA (Q8ZFQ5)
- Yersinia pestis (strain Pestoides F): mnmA (A4TLN3)
- Yersinia pestis bv. Antiqua (strain Angola): mnmA (A9R0L5)
- Yersinia pestis bv. Antiqua (strain Antiqua): mnmA (Q1C6S0)
- Yersinia pestis bv. Antiqua (strain Nepal516): mnmA (Q1CI58)
- Yersinia pseudotuberculosis serotype I (strain IP32953): mnmA (Q669Q4)
- Yersinia pseudotuberculosis serotype IB (strain PB1/+): mnmA (B2K711)
- Yersinia pseudotuberculosis serotype O:1b (strain IP 31758): mnmA (A7FH61)
- Yersinia pseudotuberculosis serotype O:3 (strain YPIII): mnmA (B1JI67)
- Zymomonas mobilis subsp. mobilis (strain ATCC 31821 / ZM4 / CP4): mnmA (Q5NPG7)

This is EC 2.8.1.13, tRNA-uridine 2-sulfurtransferase.
Class: Transferases (EC 2.-.-.-) > Transferring sulfur-containing groups (EC 2.8.-.-) > Sulfurtransferases (EC 2.8.1.-)
Comments:
- The enzyme, found in bacteria, catalyzes formation of the 2-thiouridine modification in the wobble position of tRNA(Gln), tRNA(Lys) and tRNA(Glu). (part 2 of 2)
